Organism: Mus musculus
Source: PhosphoSitePlus regulatory sites

Modified sites with a known effect (1):
- Y55 phosphorylation: PLPPEHCyQPPGVPE | function: molecular association, regulation; intracellular localization | process: cytoskeletal reorganization | protein binding: P130Cas (induced); CRK (induced) | PMID 15988003; 20547766

Protein: Trip6 (thyroid hormone receptor interactor 6)
Protein type: Adaptor/scaffold; Motility/polarity/chemotaxis; Nuclear receptor co-regulator
UniProt: Q9Z1Y4
